RHEA:68496: (2R)-2-hydroperoxyoctadecanoate + H(+) = heptadecanal + CO2 + H2O

Left side:
- (2R)-2-hydroperoxyoctadecanoate: CHEBI:149622; formula C18H35O4, charge -1; SMILES CCCCCCCCCCCCCCCC[C@@H](OO)C(=O)[O-]
- H(+) [hydron]: CHEBI:15378; formula H, charge 1; SMILES [H+]
Right side:
- heptadecanal: CHEBI:138631; formula C17H34O, charge 0; SMILES CCCCCCCCCCCCCCCCC=O
- CO2 [carbon dioxide]: CHEBI:16526; formula CO2, charge 0; SMILES O=C=O
- H2O [water]: CHEBI:15377; formula H2O, charge 0; SMILES O
Reaction SMILES (left to right): CCCCCCCCCCCCCCCC[C@@H](OO)C(=O)[O-].[H+]>>[H]C(=O)CCCCCCCCCCCCCCCC.O=C=O.[H]O[H]
Status: approved, chemically balanced.
Comment: This reaction can occur spontaneously.
Specific form of: a (2R)-2-hydroperoxy fatty acid + H(+) = a fatty aldehyde + CO2 + H2O (RHEA:68476)

Literature: PMID:11909851
